Curated chemical-gene interactions, Comparative Toxicogenomics Database
Organism: Homo sapiens

Interactions in context:
- the compound inhibits the reaction [Progesterone inhibits the reaction [Lipopolysaccharides results in increased expression of ICAM1 protein]] (PMID 15358673)
- the compound inhibits the reaction [Progesterone results in increased expression of NOS3 protein] (PMID 15358673)
- the compound inhibits the reaction [Progesterone results in increased phosphorylation of NOS3 protein] (PMID 15358673)
- the compound inhibits the reaction [Progesterone inhibits the reaction [Lipopolysaccharides results in increased expression of VCAM1 protein]] (PMID 15358673)

Compound: Org 31710 (MeSH C076196)
